DFG5 (SGD:S000004851)
GO-CAM causal activity model. Organism: Saccharomyces cerevisiae S288C.

Annotated activities:
- DFG5 acts in fungal-type cell wall biogenesis [direct assay: PMID 12421307]
- DFG5 has no recorded molecular function [no data found: GO_REF:0000015]
- DFG5 acts in pseudohyphal growth [mutant phenotype: PMID 9055077]
- DFG5 acts in budding cell bud growth [genetic interaction: PMID 15470258]
Other statements:
- DFG5 (located in endoplasmic reticulum) [high throughput direct assay: PMID 26928762]
- DFG5 (located in plasma membrane) [sequence alignment: PMID 12421307]